Complex: ANKRD28-PPP6C-PPP6R1 complex
Species: Homo sapiens
Database: CORUM
Purification: coimmunoprecipitation; cosedimentation through density gradient
Reference: PMID 18186651

Subunits (3):
- PPP6R1 (protein phosphatase 6 regulatory subunit 1): Serine/threonine-protein phosphatase 6 regulatory subunit 1
- ANKRD28 (ankyrin repeat domain 28): Serine/threonine-protein phosphatase 6 regulatory ankyrin repeat subunit A
- PPP6C (protein phosphatase 6 catalytic subunit): Serine/threonine-protein phosphatase 6 catalytic subunit
